Relations of Homo sapiens PATE3 in Comparative Toxicogenomics Database, through Pathway Commons

PATE3 is affected by 2-palmitoylglycerol [PMID 37199045]; Lactic Acid [PMID 30851411]; benzo[a]pyrene [PMID 27901495].